galactitol / sorbitol PTS permease

Organism: Escherichia coli K-12

Transport
Galactitol [Periplasmic Space] + HPr - phosphorylated [Cytosol] => Galactose 1-phosphate [Cytosol] + HPr [Cytosol]; enzyme in Inner Membrane

Subunits
Galactitol permease IIC component (gatC, UniProt P69831), 2 copies. Involved in phosphoenolpyruvate-dependent sugar phosphotransferase system. The phosphoenolpyruvate-dependent sugar phosphotransferase system (PTS), a major carbohydrate active -transport system, catalyzes the phosphorylation of incoming sugar substrates concomitant with their translocation across the cell membrane. This system is involved in galactitol transport.
Galactitol-specific phosphotransferase enzyme IIB component (gatB, UniProt P37188), EC 2.7.1.69. Involved in sugar:hydrogen symporter activity. The phosphoenolpyruvate-dependent sugar phosphotransferase system (PTS), a major carbohydrate active -transport system, catalyzes the phosphorylation of incoming sugar substrates concomitant with their translocation across the cell membrane. This system is involved in galactitol transport.
Galactitol-specific phosphotransferase enzyme IIA component (gatA, UniProt P69828), EC 2.7.1.-. Involved in transporter activity. The phosphoenolpyruvate-dependent sugar phosphotransferase system (sugar PTS), a major carbohydrate active -transport system, catalyzes the phosphorylation of incoming sugar substrates concomitantly with their translocation across the cell membrane. This system is involved in galactitol transport.